LOC100125388 protein (gene LOC100125388, UniProt A6QQC1, BMDBP01667)

Organism: Bos taurus
Type: enzyme
General function: Involved in nucleic acid binding

Associated metabolites:
trans-Aconitic acid; Zinc